# NFIB
Type: protein
Organism: Homo sapiens
Identifier: O00712
Protein name: Nuclear factor 1 B-type

Curated causal relations that act on it:
1. FOXA1 (Hepatocyte nuclear factor 3-alpha) up-regulates NFIB by binding.
  Evidence (PMID 24801505; Homo sapiens): Androgen receptor (ar) action throughout prostate development and in maintenance of the prostatic epithelium is partly controlled by interactions between ar and forkhead box (fox) transcription factors, particularly foxa1./ Foxa1 is capable of bringing ar and nfix into proximity, indicating that foxa1 facilitates the ar and nfi interaction by bridging the complex.
2. NFIB (Nuclear factor 1 B-type) down-regulates the activity of NFIB by binding.
  Evidence (PMID 9099724; Homo sapiens; 2): Coexpression of NFI-B3 with other isoforms of the NFI-B, -C, and -X family, however, led to a strong reduction of transcriptional activation compared with the expression of these factors alone. NFI-B3 apparently forms heterodimers with other NFI proteins thereby interfering with their function.